Ortholog: paromamine 6'-oxidase
KEGG ortholog K13552
Symbol: btrQ
EC: 1.1.3.43

Reactions catalysed:
Paromamine + Oxygen <=> 6'-Dehydro-6'-oxoparomamine + Hydrogen peroxide (R08896)

Pathways:
Neomycin, kanamycin and gentamicin biosynthesis (map00524)
Biosynthesis of secondary metabolites (map01110)

Functional classification:
Enzymes > 1. Oxidoreductases > 1.1  Acting on the CH-OH group of donors > 1.1.3  With oxygen as acceptor > 1.1.3.43  paromamine 6'-oxidase

Cross-references:
COG: COG2303

References:
Kudo F et al. Extended sequence and functional analysis of the butirosin biosynthetic gene cluster in Bacillus circulans SANK 72073. J Antibiot (Tokyo) 58:373-9 (2005) doi:10.1038/ja.2005.47
Kudo F and Eguchi T. Biosynthetic enzymes for the aminoglycosides butirosin and neomycin. Methods Enzymol 459:493-519 (2009) doi:10.1016/S0076-6879(09)04620-5
